Organism: Escherichia coli K-12 MG1655
Source: CoryneRegNet 7

Repressed targets (2):
- fabA (b0954), beta-hydroxyacyl-acyl carrier protein dehydratase/isomerase: site AGCTAACACGTGTACGCT, experimental (RegulonDB)
- fabB (b2323), 3-oxoacyl-: site AGCGTACACTTGTACGCC, experimental (RegulonDB)

Regulon: fabR regulon
Regulator gene: b3963, DNA-binding transcriptional repressor FabR
